Low-affinity glucose transporter HXT1 (HXT1, YHR094C, UniProt P32465)

Organism: Saccharomyces cerevisiae S288C
Location: Membrane; Multi-pass membrane protein
General function: Involved in transmembrane transporter activity
Specific function: Low-affinity glucose transporter. HXT1 is as well involved in the transport of mannose

Metabolites
D-Glucose; D-Fructose; hydron; D-Mannose

Gene Ontology
Component: membrane; membrane part; intrinsic to membrane; integral to membrane; cell part
Function: transporter activity; transmembrane transporter activity; substrate-specific transmembrane transporter activity
Process: transmembrane transport; establishment of localization; transport

References
PMID 2046678, PMID 8417358, PMID 8091229, PMID 14562106, PMID 12872131, PMID 16847258, PMID 17330950, PMID 17287358, PMID 18407956